A KEGG ortholog group

## Diseases
- Schneckenbecken dysplasia (H00474)

## Functional classification
- KEGG Orthology (KO) > Brite Hierarchies > Protein families: signaling and cellular processes > Transporters
- Transporters > Solute carrier family (SLC) > SLC35: Nucleoside-sugar transporter

The ortholog described above: solute carrier family 35 (UDP-glucuronate/UDP-N-acetylgalactosamine transporter), member D1/2/3
KEGG ortholog K15281
Symbol: SLC35D1_2_3

## Genes in model organisms
- Homo sapiens (human): SLC35D2, SLC35D1, SLC35D3
- Mus musculus (house mouse): Slc35d1, Slc35d2, Slc35d3
- Drosophila melanogaster (fruit fly): frc
- Caenorhabditis elegans (nematode): sqv-7, bus-12
- Arabidopsis thaliana (thale cress): AT2G14695, UTr7, AT4G32272
- Rattus norvegicus (rat): Slc35d2, Slc35d1, Slc35d3
- Danio rerio (zebrafish): si:ch211-248a14.8, slc35d2, slc35d1b, slc35d1a, slc35d3
- Oryza sativa japonica (Japanese rice): 4329973, 4340355

## Cross-references
- GO: 0005338
- TC: 2.A.7.15

## References
- Ishida N and Kawakita M. Molecular physiology and pathology of the nucleotide sugar transporter family (SLC35). Pflugers Arch 447:768-75 (2004) doi:10.1007/s00424-003-1093-0
- Chintala S et al. The Slc35d3 gene, encoding an orphan nucleotide sugar transporter, regulates platelet-dense granules. Blood 109:1533-40 (2007) doi:10.1182/blood-2006-08-040196
